THOC2: innate immunity interactions
Curated in InnateDB. Organism: Homo sapiens.

- EEB physically associates with THOC2 (physical association). anti bait coimmunoprecipitation, epithelial cell, prostate gland, PMID 24457600
- RNF2 (RING1B) physically associates with THOC2 (physical association). anti bait coimmunoprecipitation, epithelial cell, prostate gland, PMID 24457600
- SUZ12 physically associates with THOC2 (physical association). anti bait coimmunoprecipitation, epithelial cell, prostate gland, PMID 24457600